Curated chemical-gene interactions, Comparative Toxicogenomics Database (part 4 of 4)
Organism: Rattus norvegicus

- [the compound results in increased abundance of Particulate Matter] which results in increased secretion of TNF protein (PMID 39019094)
- [Coal Ash results in increased abundance of the compound] which results in increased expression of TNF mRNA (PMID 35867597)
- [Coal Ash results in increased abundance of the compound] which results in increased expression of TNF protein (PMID 35867597)
- [U 0126 co-treated with [the compound results in increased abundance of Particulate Matter]] results in increased secretion of TNF protein (PMID 39019094)
- [[Vehicle Emissions results in increased abundance of the compound] which results in increased abundance of Particulate Matter] which results in increased expression of TNF mRNA (PMID 35867597)
- [[Vehicle Emissions results in increased abundance of the compound] which results in increased abundance of Particulate Matter] which results in increased expression of TNF protein (PMID 35867597)
- [Vehicle Emissions results in increased abundance of the compound] which results in decreased expression of TNFA mRNA (PMID 38466202)
- [the compound results in increased abundance of Particulate Matter] which results in increased expression of TNFRSF13C mRNA (PMID 28106813)
- [the compound results in increased abundance of Particulate Matter] which results in increased expression of TNNC1 mRNA (PMID 28106813)
- [the compound results in increased abundance of Particulate Matter] which results in increased expression of TNNT2 mRNA (PMID 28106813)
- [the compound results in increased abundance of Particulate Matter] which results in decreased expression of TOR3A mRNA (PMID 28106813)
- [the compound results in increased abundance of Particulate Matter] which results in increased expression of TP53 protein (PMID 34852269)
- [the compound results in increased abundance of Particulate Matter] which results in decreased expression of TPBPA mRNA (PMID 28106813)
- [the compound results in increased abundance of Particulate Matter] which results in increased expression of TPBPA mRNA (PMID 28106813)
- [the compound results in increased abundance of Particulate Matter] which results in increased expression of TRIM16 mRNA (PMID 28106813)
- [the compound results in increased abundance of Particulate Matter] which results in decreased expression of TRIM33 mRNA (PMID 33194559)
- [the compound results in increased abundance of Particulate Matter] which results in decreased expression of TRIM65 mRNA (PMID 33194559)
- [the compound results in increased abundance of Ozone] which results in increased expression of TSC22D3 mRNA (PMID 31520820)
- Metyrapone inhibits the reaction [[the compound results in increased abundance of Ozone] which results in increased expression of TSC22D3 mRNA] (PMID 31520820)
- [Coal Ash results in increased abundance of the compound] which results in decreased expression of TSHB protein (PMID 35867597)
- [[Vehicle Emissions results in increased abundance of the compound] which results in increased abundance of Particulate Matter] which results in decreased expression of TSHB protein (PMID 35867597)
- [the compound results in increased abundance of [Particulate Matter co-treated with Ozone]] which results in increased expression of TXN mRNA (PMID 36423397)
- [the compound results in increased abundance of Particulate Matter] which results in decreased expression of UPK3B mRNA (PMID 28106813)
- [the compound results in increased abundance of Particulate Matter] which results in decreased expression of UQCR11 mRNA (PMID 30807911)
- [the compound results in increased abundance of Particulate Matter] which results in decreased expression of USP2 mRNA (PMID 28106813)
- 4-phenylbutyric acid inhibits the reaction [[the compound results in increased abundance of Particulate Matter] which results in decreased expression of VAPB protein] (PMID 39442789)
- [the compound results in increased abundance of Particulate Matter] which results in decreased expression of VAPB protein (PMID 39442789)
- 4-phenylbutyric acid inhibits the reaction [[the compound results in increased abundance of Particulate Matter] which results in decreased expression of VDAC1 protein] (PMID 39442789)
- [the compound results in increased abundance of Particulate Matter] which results in decreased expression of VDAC1 protein (PMID 39442789)
- [the compound results in increased abundance of Particulate Matter] which results in decreased expression of VDR mRNA (PMID 28106813)
- [[the compound results in increased abundance of Ozone] which co-treated with Metyrapone] results in increased expression of VEGFA mRNA (PMID 37088303)
- [the compound results in increased abundance of Ozone] which results in increased expression of VEGFA mRNA (PMID 37088303)
- [the compound results in increased abundance of Particulate Matter] which results in decreased expression of VIL1 mRNA (PMID 28106813)
- [Coal Ash results in increased abundance of the compound] which results in decreased expression of VIPR2 mRNA (PMID 35867597)
- [the compound results in increased abundance of Particulate Matter] which results in increased expression of VOM2R52 mRNA (PMID 28106813)
- [the compound results in increased abundance of Particulate Matter] which results in decreased expression of VSIG4 mRNA (PMID 28106813)
- [the compound results in increased abundance of Particulate Matter] which results in increased expression of VSX1 mRNA (PMID 28106813)
- [the compound results in increased abundance of Particulate Matter] which results in increased expression of VWA5B1 mRNA (PMID 28106813)
- [the compound results in increased abundance of Particulate Matter] which results in decreased expression of WASHC5 mRNA (PMID 28106813)
- [the compound results in increased abundance of Particulate Matter] which results in decreased expression of WFIKKN1 mRNA (PMID 28106813)
- [the compound results in increased abundance of Particulate Matter] which results in decreased expression of WFS1 mRNA (PMID 28106813)
- [the compound results in increased abundance of Particulate Matter] which results in decreased expression of WWC3 mRNA (PMID 28106813)
- [the compound results in increased abundance of Ozone] which results in decreased expression of XBP1 mRNA (PMID 36412511)
- [the compound results in increased abundance of Particulate Matter] which results in increased expression of XIRP2 mRNA (PMID 28106813)
- [the compound results in increased abundance of [Particulate Matter co-treated with Ozone]] which results in increased expression of XPA mRNA (PMID 36423397)
- [the compound results in increased abundance of [Particulate Matter co-treated with Ozone]] which results in decreased expression of XPC mRNA (PMID 36423397)
- [the compound co-treated with Particulate Matter deficiency] results in decreased phosphorylation of YAP1 protein (PMID 34852269)
- [the compound results in increased abundance of Particulate Matter] which results in decreased phosphorylation of YAP1 protein (PMID 34852269)
- [the compound results in increased abundance of Particulate Matter] which results in increased expression of YIPF4 mRNA (PMID 28106813)
- [the compound results in increased abundance of Particulate Matter] which results in decreased expression of ZBTB16 mRNA (PMID 28106813)
- [the compound results in increased abundance of Particulate Matter] which results in decreased expression of ZBTB33 mRNA (PMID 28106813)
- [the compound results in increased abundance of Particulate Matter] which results in decreased expression of ZBTB41 mRNA (PMID 28106813)
- [the compound results in increased abundance of Particulate Matter] which results in decreased expression of ZBTB6 mRNA (PMID 28106813)
- [the compound results in increased abundance of Ozone] which results in increased expression of ZC3H15 mRNA (PMID 37871705)
- [the compound results in increased abundance of Particulate Matter] which results in increased expression of ZFP758 mRNA (PMID 28106813)
- [the compound results in increased abundance of Particulate Matter] which results in increased expression of ZPBP2 mRNA (PMID 28106813)

Effects on cell and tissue processes:
- [the compound results in increased abundance of Particulate Matter] which affects apoptotic chromosome condensation, in CA3 Region, Hippocampal (PMID 39442789)
- [the compound results in increased abundance of Particulate Matter] which affects apoptotic chromosome condensation, in CA1 Region, Hippocampal (PMID 39442789)
- [the compound results in increased abundance of Particulate Matter] which affects apoptotic chromosome condensation, in Dentate Gyrus (PMID 39442789)
- the compound results in increased apoptotic process, in Lung (PMID 28389379)
- [the compound results in increased abundance of Particulate Matter] which results in decreased ATP biosynthetic process, in Lung (PMID 30807911)
- [the compound results in increased abundance of Particulate Matter] which results in increased cell population proliferation, in Bronchi, Myocytes, Smooth Muscle (PMID 39019094)
- U 0126 inhibits the reaction [[the compound results in increased abundance of Particulate Matter] which results in increased cell population proliferation], in Bronchi, Myocytes, Smooth Muscle (PMID 39019094)
- the compound results in decreased cellular metabolic process, in Neuroglia, Cell Line, Tumor (PMID 32450181)
- dorsomorphin promotes the reaction [[the compound results in increased abundance of Particulate Matter] which results in decreased cellular metabolic process], in Myocardium, Cell Line (PMID 29753072)
- [[[the compound results in increased abundance of Ozone] which co-treated with Dietary Fats] affects cholesterol homeostasis] which results in increased abundance of Cholesterol, in Serum (PMID 36412511)
- [the compound results in increased abundance of [Particulate Matter co-treated with Ozone]] which affects cholesterol metabolic process, in Serum (PMID 36423397)
- [[the compound results in increased abundance of [Particulate Matter co-treated with Ozone]] which affects cholesterol metabolic process] which results in increased abundance of Cholesterol, in Serum (PMID 36423397)
- the compound results in increased collagen fibril organization, in Heart (PMID 33275451)
- [the compound results in increased abundance of [Particulate Matter co-treated with Ozone]] which affects creatinine metabolic process, in Urine (PMID 36423397)
- [[the compound results in increased abundance of [Particulate Matter co-treated with Ozone]] which affects creatinine metabolic process] which results in increased abundance of Creatinine, in Urine (PMID 36423397)
- [the compound results in increased abundance of Particulate Matter] which results in increased D-glutamyltransferase activity, in Lung (PMID 25119738)
- [[the compound results in increased abundance of Nitrogen Dioxide] which affects DNA methylation] which results in decreased methylation of MAGEA4 promoter, in Lung (PMID 29964965)
- [[the compound results in increased abundance of Nitrogen Dioxide] which affects DNA methylation] which results in decreased methylation of MGMT promoter, in Lung (PMID 29964965)
- [[the compound results in increased abundance of Nitrogen Dioxide] which affects DNA methylation] which results in decreased methylation of TP53 promoter, in Lung (PMID 29964965)
- [[the compound results in increased abundance of Nitrogen Dioxide] which affects DNA methylation] which results in increased methylation of MAGEA4 promoter, in Blood (PMID 29964965)
- [the compound results in increased abundance of Particulate Matter] which affects DNA methylation, in Blood (PMID 29964965)
- [the compound results in increased abundance of Particulate Matter] which affects DNA methylation, in Lung (PMID 29964965)
- [[the compound results in increased abundance of Particulate Matter] which affects DNA methylation] which results in decreased methylation of TP53 promoter, in Lung (PMID 29964965)
- [[the compound results in increased abundance of Particulate Matter] which affects DNA methylation] which results in increased methylation of MAGEA4 promoter, in Blood (PMID 29964965)
- [the compound results in increased abundance of Particulate Matter] which results in increased DNA methylation on cytosine within a CG sequence, in Uterus (PMID 30245447)
- [[the compound results in increased abundance of Particulate Matter] which results in increased DNA methylation on cytosine within a CG sequence] which results in increased methylation of ESR1 promoter, in Uterus (PMID 30245447)
- [[the compound results in increased abundance of Ozone] which co-treated with Dietary Fats] affects energy homeostasis (PMID 36412511)
- [the compound results in increased abundance of [Particulate Matter co-treated with Ozone]] which affects glucose metabolic process, in Serum (PMID 36423397)
- [[the compound results in increased abundance of [Particulate Matter co-treated with Ozone]] which affects glucose metabolic process] which results in increased abundance of Glucose, in Serum (PMID 36423397)
- [the compound results in increased abundance of Particulate Matter] which affects glutathione biosynthetic process, in Myocardium, Cell Line (PMID 29753072)
- dorsomorphin promotes the reaction [[the compound results in increased abundance of Particulate Matter] which affects glutathione biosynthetic process], in Myocardium, Cell Line (PMID 29753072)
- [the compound results in increased abundance of Particulate Matter] which results in increased glutathione metabolic process, in Plasma (PMID 28106813)
- [[the compound results in increased abundance of Particulate Matter] which results in increased glutathione metabolic process] which results in decreased abundance of Glutathione, in Plasma (PMID 28106813)
- the compound results in increased glutathione peroxidase activity, in Liver (PMID 39073095)
- [[the compound results in increased abundance of Ozone] which affects glycogen metabolic process] which results in increased abundance of Glycogen, in CA3 Region, Hippocampal (PMID 34790285)
- [the compound results in increased abundance of Particulate Matter] which results in increased hexokinase activity, in Lung (PMID 30807911)
- [the compound results in increased abundance of Particulate Matter] which affects hippocampus development, in CA3 Region, Hippocampal (PMID 39442789)
- [the compound results in increased abundance of Particulate Matter] which affects hippocampus development, in Dentate Gyrus (PMID 39442789)
- [the compound results in increased abundance of Particulate Matter] which results in decreased inflammatory response, in Lung (PMID 25119738)
- [the compound results in increased abundance of Particulate Matter] which results in increased lactate biosynthetic process, in Lung (PMID 30807911)
- [the compound results in increased abundance of Particulate Matter] which results in increased lactate dehydrogenase activity, in Lung (PMID 25119738)
- [the compound results in increased abundance of [Particulate Matter co-treated with Ozone]] which results in increased leukocyte migration involved in inflammatory response, in Lung (PMID 36423397)
- [the compound results in increased abundance of [Particulate Matter co-treated with Ozone]] which results in increased leukocyte migration involved in inflammatory response, in Liver (PMID 36423397)
- [the compound results in increased abundance of [Particulate Matter co-treated with Ozone]] which results in increased leukocyte migration involved in inflammatory response, in Kidney Cortex (PMID 36423397)
- [the compound results in increased abundance of Particulate Matter] which results in increased lipid catabolic process, in Lung (PMID 30807911)
- [[the compound results in increased abundance of Particulate Matter] which results in increased lipid catabolic process] which results in increased abundance of Malondialdehyde, in Lung (PMID 30807911)
- [the compound results in increased abundance of Particulate Matter] which results in increased lipid oxidation, in Lung (PMID 28106813)
- [the compound results in increased abundance of Particulate Matter] which results in increased lipid oxidation, in Plasma (PMID 28106813)
- [the compound results in increased abundance of Particulate Matter] which results in increased lipid oxidation, in Bronchi, Epithelium (PMID 37832483)
- [[the compound results in increased abundance of Particulate Matter] which results in increased lipid oxidation] which results in increased abundance of 4-hydroxy-2-nonenal, in Bronchi, Epithelium (PMID 37832483)
- [[the compound results in increased abundance of Particulate Matter] which results in increased lipid oxidation] which results in increased abundance of Malondialdehyde, in Lung (PMID 28106813)
- [[the compound results in increased abundance of Particulate Matter] which results in increased lipid oxidation] which results in increased abundance of Malondialdehyde, in Plasma (PMID 28106813)
- the compound affects macrophage homeostasis, in Spleen (PMID 33275451)
- [the compound results in increased abundance of Particulate Matter] which results in decreased macrophage migration, in Lung (PMID 25119738)
- [the compound results in increased abundance of Particulate Matter] which affects malate dehydrogenase activity, in Lung (PMID 30807911)
- 4-phenylbutyric acid inhibits the reaction [[the compound results in increased abundance of Particulate Matter] which affects memory] (PMID 39442789)
- [the compound results in increased abundance of Particulate Matter] which affects memory (PMID 39442789)
- [the compound results in increased abundance of [Particulate Matter co-treated with Ozone]] which results in increased micronucleus organization, in Lymphocytes (PMID 36423397)
- the compound results in increased micronucleus organization, in Neuroglia, Cell Line, Tumor (PMID 32450181)
- 4-phenylbutyric acid inhibits the reaction [[the compound results in increased abundance of Particulate Matter] which affects mitochondria-associated endoplasmic reticulum membrane], in Hippocampus, Mitochondria (PMID 39442789)
- [the compound results in increased abundance of Particulate Matter] which affects mitochondria-associated endoplasmic reticulum membrane, in Hippocampus, Mitochondria (PMID 39442789)
- 4-phenylbutyric acid inhibits the reaction [[the compound results in increased abundance of Particulate Matter] which affects mitochondrion organization], in Hippocampus, Mitochondria (PMID 39442789)
- [the compound results in increased abundance of Particulate Matter] which affects mitochondrion organization, in Hippocampus, Mitochondria (PMID 39442789)
- [the compound results in increased abundance of Particulate Matter] which affects necrotic cell death, in CA3 Region, Hippocampal (PMID 39442789)
- [the compound results in increased abundance of Particulate Matter] which affects necrotic cell death, in CA1 Region, Hippocampal (PMID 39442789)
- [the compound results in increased abundance of Particulate Matter] which affects necrotic cell death, in Dentate Gyrus (PMID 39442789)
- the compound results in increased negative regulation of mitotic cell cycle, in Lung (PMID 28389379)
- [[the compound results in increased abundance of Ozone] which co-treated with NGF protein] results in increased neuron development (PMID 21075861)
- [the compound results in increased abundance of Ozone] which results in increased neutrophil extravasation (PMID 21075861)
- [the compound results in increased abundance of Particulate Matter] which results in increased neutrophil migration, in Lung (PMID 25119738)
- [the compound results in increased abundance of Particulate Matter] which affects nitric oxide metabolic process, in Neuroglia, Cells, Cultured (PMID 32004873)
- [[the compound results in increased abundance of Particulate Matter] which affects nitric oxide metabolic process] which results in increased abundance of Nitric Oxide, in Neuroglia, Cells, Cultured (PMID 32004873)
- the compound results in decreased positive regulation of aconitate hydratase activity, in Frontal Lobe (PMID 27777102)
- the compound results in decreased positive regulation of aconitate hydratase activity, in Cerebellum (PMID 27777102)
- [the compound results in increased abundance of Particulate Matter] which results in increased positive regulation of cellular extravasation, in Lung, Leukocytes, Mononuclear (PMID 28106813)
- [[Coal Ash results in increased abundance of the compound] which results in increased positive regulation of epinephrine secretion] which results in increased abundance of Epinephrine, in Plasma (PMID 35867597)
- the compound results in increased positive regulation of glutathione peroxidase activity, in Lung (PMID 35533050)
- [Coal Ash results in increased abundance of the compound] which results in increased positive regulation of macrophage activation, in Macrophages, Alveolar (PMID 35867597)
- [[Vehicle Emissions results in increased abundance of the compound] which results in increased abundance of Particulate Matter] which results in increased positive regulation of macrophage activation, in Macrophages, Alveolar (PMID 35867597)
- [the compound results in increased abundance of Particulate Matter] which results in increased positive regulation of response to oxidative stress, in Lung (PMID 28106813)
- [the compound results in increased abundance of Particulate Matter] which results in increased positive regulation of response to oxidative stress, in Plasma (PMID 28106813)
- [the compound results in increased abundance of Particulate Matter] which results in increased prostanoid metabolic process, in Lung (PMID 28106813)
- [[the compound results in increased abundance of Particulate Matter] which results in increased prostanoid metabolic process] which results in increased abundance of 8-epi-prostaglandin F2alpha, in Lung (PMID 28106813)
- [the compound results in increased abundance of Particulate Matter] which results in increased pyruvate biosynthetic process, in Lung (PMID 30807911)
- [the compound results in increased abundance of Particulate Matter] which results in increased pyruvate kinase activity, in Lung (PMID 30807911)
- Acetylcysteine inhibits the reaction [the compound results in increased reactive oxygen species biosynthetic process], in Lung (PMID 28389379)
- [the compound results in increased abundance of Particulate Matter] which results in increased reactive oxygen species biosynthetic process, in Myocardium, Cell Line, Intracellular Space (PMID 29753072)
- the compound results in increased reactive oxygen species biosynthetic process, in Lung (PMID 28389379)
- the compound results in increased reactive oxygen species biosynthetic process, in Pulmonary Alveoli, Macrophages, Cell Line (PMID 26618301)
- dorsomorphin promotes the reaction [[the compound results in increased abundance of Particulate Matter] which results in increased reactive oxygen species biosynthetic process], in Myocardium, Cell Line, Intracellular Space (PMID 29753072)
- [Vehicle Emissions results in increased abundance of the compound] which affects reactive oxygen species metabolic process, in Kidney (PMID 38466202)
- [Vehicle Emissions results in increased abundance of the compound] which affects reactive oxygen species metabolic process, in Heart (PMID 38466202)
- [[Vehicle Emissions results in increased abundance of the compound] which affects reactive oxygen species metabolic process] which results in decreased abundance of Reactive Oxygen Species, in Kidney (PMID 38466202)
- [[Vehicle Emissions results in increased abundance of the compound] which affects reactive oxygen species metabolic process] which results in increased abundance of Reactive Oxygen Species, in Heart (PMID 38466202)
- the compound results in increased regulation of cell morphogenesis involved in phenotypic switching, in Substantia Nigra, Microglia (PMID 27777102)
- the compound results in increased release of cytochrome c from mitochondria, in Lung (PMID 28389379)
- [[Coal Ash results in increased abundance of the compound] which affects thyroid hormone metabolic process] which results in decreased abundance of Triiodothyronine, in Serum (PMID 35867597)
- [[[the compound results in increased abundance of Ozone] which co-treated with Dietary Fats] affects triglyceride homeostasis] which results in increased abundance of Triglycerides, in Serum (PMID 36412511)
- [the compound results in increased abundance of [Particulate Matter co-treated with Ozone]] which affects urate metabolic process, in Urine (PMID 36423397)
- [[the compound results in increased abundance of [Particulate Matter co-treated with Ozone]] which affects urate metabolic process] which results in increased abundance of Uric Acid, in Urine (PMID 36423397)
- [the compound results in increased abundance of Particulate Matter] promotes the reaction [Phenylephrine results in increased vasoconstriction], in Mesenteric Arteries (PMID 24886175)

Compound: Air Pollutants (MeSH D000393)
